Curated chemical-gene interactions, Comparative Toxicogenomics Database
Organism: Mus musculus

Interactions in context:
- abamectin inhibits the reaction [ABCB1A protein results in increased transport of the compound] (PMID 25865432)
- ABCB1A protein results in increased transport of the compound (PMID 25865432)
- emamectin inhibits the reaction [ABCB1A protein results in increased transport of the compound] (PMID 25865432)
- Ivermectin inhibits the reaction [ABCB1A protein results in increased transport of the compound] (PMID 25865432)
- abamectin inhibits the reaction [ABCC1 protein results in increased transport of the compound] (PMID 25865432)
- ABCC1 protein results in increased transport of the compound (PMID 25865432)
- emamectin inhibits the reaction [ABCC1 protein results in increased transport of the compound] (PMID 25865432)
- Ivermectin inhibits the reaction [ABCC1 protein results in increased transport of the compound] (PMID 25865432)

Compound: bisbenzimide ethoxide trihydrochloride (MeSH C017807)
